Reaction: thiosulfate (MNXM1094289) + 2 glutathione (MNXM490899) = hydrogen sulfide (MNXM1366460) + sulfite (MNXM726339)
Not balanced or not checked.
Compounds:
- thiosulfate (MNXM1094289; chebi:33542), HO3S2, charge -1, SMILES [H]SS(=O)(=O)[O-]
- glutathione (MNXM490899; chebi:57925), C10H16N3O6S, charge -1, SMILES [NH3+][C@@H](CCC(=O)N[C@@H](CS)C(=O)NCC(=O)[O-])C(=O)[O-]
- hydrogen sulfide (MNXM1366460; chebi:29919), HS, charge -1, SMILES [H][S-]
- sulfite (MNXM726339; chebi:17359), O3S, charge -2, SMILES O=S([O-])[O-]

The same reaction in each source database:
- ModelSEED: 2 GSH + H2S2O3 = H+ + Sulfite + H2S

Names: thiosulfate--thiol sulfurtransferase
EC numbers: 2.8.1.3 (thiosulfate--thiol sulfurtransferase)
Source identifiers: ModelSEED rxn45894
MetaNetX MNXR186565
